Compound: Lappaol D
KEGG compound C17812

Properties
  Formula: C31H36O10
  Exact mass: 568.2308
  Mol weight: 568.61

Cross-references
  PubChem: 96024117
  ChEBI: 81350
  KNApSAcK: C00030637
  J-GLOBAL: J2.403.588C
